A compound

[Properties]
- Formula: C66H102O19
- Exact mass: 1198.7015
- Mol weight: 1199.5047

[Classification]
- Natural toxins > Marine biotoxins > Ciguatera fish poisoning; CFP > Cyclic polyethers

Name of this compound: Gambieric acid D
KEGG compound C16888

[Cross-references]
- PubChem: 96023391
- ChEBI: 80780
- NIKKAJI: J1.427.144I
